Pathways in HNSCC cells involving growth factor receptors like CXCR4 causing cell migration and invasion leading to metastasis
Insights into metastatic roadmap of head and neck cancer squamous cell carcinoma based on clinical, histopathological and molecular profiles. Nicholas S. Mastronikolis, et al. Mol Biol Rep. 2024 Apr 29;51(1). PMC11058607, F3

Pathways in HNSCC cells involving growth factor receptors like CXCR4 causing cell migration and invasion leading to metastasis. Abbreviations: CXCR4, C-X-C chemokine receptor type 4; PI3K, phosphoinositide 3 kinase; AKT, protein kinase B; MEK, mitogen-activated protein kinase kinase; ERK, extracellular signal-regulated kinase; IKKα/β, IκB Kinase α/β; NF-κB, nuclear factor kappa B; MMP-9, matrix metalloproteinase 9. Created with BioRender.com

Automatic matches of the figure's words to Homo sapiens gene names (unchecked): PIK3CA, PIK3CB, PIK3CD, PIK3CG, PIK3R3, PIK3R4, PIK3R5, PIK3R6, PIK3R1, PIK3R2, CXCR4, MAP2K2, MAP2K1, AKT1, AKT2, AKT3, NFKB1, MMP9, MAPK3, MAPK1
